Pregnenolone
Ovis aries, Comparative Toxicogenomics Database, MeSH D011284

Interactions in context:
- LHB protein results in increased metabolism of Pregnenolone (PMID 22875961)
- [LHB protein results in increased metabolism of Pregnenolone] which results in increased chemical synthesis of Progesterone (PMID 22875961)
